EC 2.3.1.19, phosphate butyryltransferase (SABIO-RK enzyme)
Other names: butanoyl-CoA:phosphate butanoyltransferase; phosphotransbutyrylase
Class: Transferases > Acyltransferases > Acyltransferases

Reactions measured:
- Phosphate + Acetyl-CoA <-> Coenzyme A + Acetyl phosphate
- Phosphate + Butanoyl-CoA <-> Coenzyme A + Butanoyl phosphate